MT1X: innate immunity interactions
Curated in InnateDB. Organism: Homo sapiens.

MT1X interacts with ELAVL1 (physical association; MT1X rna). anti bait coimmunoprecipitation, epithelial cell, cervical cancer cell line, PMID 19322201